# PKD1L2
Organism: Homo sapiens
Identifier: Q7Z442
Protein name: Polycystin-1-like protein 2

Regulation collected from pathway and interaction resources:
E2F4 (Transcription factor E2F4) regulates transcription of PKD1L2 [HTRIdb; PMID 17531812]

Intercellular roles and location: cell surface, intracellular, ion channel, receptor, transmembrane, transporter